alkane oxidation

Organisms with evidence: Arabidopsis thaliana
Source: PlantCyc 17.0

Identifier: PWY-2724
Pathway class: Hydrocarbon Degradation
References: PMID 10660617

Summary:
Industrial important yeasts, such as Candida cloacae and Candida tropicalis, are capable of utilizing alkanes and long chain fatty acids as sole carbon sources for growth. Alkanes and long chain fatty acids are firstly metabolized through omega-oxidation. The methyl group at the end of the molecule (the omega carbon) is firstly oxidized to a hydroxyl group, then to an oxo group, and finally to a carboxyl group. The long chain dicarboxylates derived from omega-oxidation then enter the beta-oxidation pathway for further degradation. In Candida cloacae and Candida tropicalis, the oxidation of the omega-hydroxy group of the intermediate omega-alcohol, or omega-hydroxy fatty acid, is catalyzed by an alcohol oxidase. This differs from what is known of omega oxidation in other species including animals and certain alkane-, or fatty acid-, utilizing bacteria. In those organisms, the conversion is catalyzed by an alcohol dehydrogenase. The finding of the potential Arabidopsis homologous of the yeast alcohol oxidase suggests that plants may also operate such an omega oxidation pathway. Confirmation of the hypothesis awaits the functional characterization of the homologous and the identification of other enzymes involved in the pathway. The role of the pathway in plants is probably in wax biosynthesis, rather than in fatty acid degradation.

Steps:
1. a long-chain alkane + dioxygen + a reduced [NADPH-hemoprotein reductase] => a long-chain fatty alcohol + an oxidized [NADPH-hemoprotein reductase] + H2O (EC 1.14.14; RXN-4443)
   no enzyme is linked to this step in the database
2. a long-chain fatty alcohol + dioxygen => a fatty aldehyde + hydrogen peroxide (EC 1.1.3.20; RXN-4444)
   no enzyme is linked to this step in the database
3. a fatty aldehyde + NAD+ + H2O => a fatty acid + NADH + 2 H+ (EC 1.2.1.3; RXN-4142)
   enzyme: aldehyde dehydrogenase (NAD+) [Arabidopsis thaliana], encoded by AT1G44170; evidence: PMID 24463048
   enzyme: fatty aldehyde dehydrogenase [Pisum sativum], gene not recorded; evidence: PMID 10938370. Note: The pea fatty acid alpha-dioxygenase has two subunits. The 70-kDa subunit has both oxygenase function and peroxidase function that can convert a fatty acid to a 2-hydroperoxy fatty acid, and subsequently to a 2-hydroxy fatty acid. The 50-kDa subunit has a NAD+ oxidoreductase activity which can convert the chain shortened fatty aldehyde to a free fatty acid. The multiple catalytic activities possessed by the pea fatty acid alpha-dioxygenase support all the previously proposed steps of the alpha-oxidation pathway in plants.
4. a fatty acid + dioxygen + NADPH + H+ => an ω-hydroxy fatty acid + NADP+ + H2O (EC 1.14.13; RXN-4464)
   enzyme: long-chain fatty acid ω-hydroxylase [Arabidopsis thaliana], encoded by CYP704B1 (AT1G69500); evidence: PMID 19700560. Note: The cDNA of CYP704B1 was expressed in yeast cells. The enzyme activity was demonstrated in an in vitro enzyme assay, where palmitate was transformed to 16-hydroxypalmitate. In addition to palmitate, CYP704B1 also acted on oleate, linoleate, α-linolenate and 9,10-epoxystearate. Laurate was a poor substrate. Phenolics such as cinnamate, p-coumarate, ferulate, sinapate and p-coumaroyl shikimate were not metabolized. CYP704B1 had an anther-specific expression pattern and is highly coexpressed with CYP703A2, an in-chain fatty acid hydroxylase also involved in exine biosynthesis. CYP704B1 mutant plants have impaired pollen walls that lack a normal exine layer.
5. an ω-hydroxy fatty acid + dioxygen => an ω-oxo fatty acid + hydrogen peroxide (EC 1.1.3; RXN-4465)
   no enzyme is linked to this step in the database
6. an ω-oxo fatty acid + H2O + NAD+ => an α,ω-dicarboxylate + NADH + 2 H+ (EC 1.2.1; RXN-4466)
   no enzyme is linked to this step in the database

Genes (2): AT1G44170, CYP704B1
